MNXR156085: reaction in the MetaNetX namespace

Reaction: CoA-20-ene-cholest-4-en-3-one C5 side chain (MNXM1092704) + H2O (WATER) = CoA-20-hydroxy-cholest-4-en-3-one C5 side chain (MNXM1093098)
Not balanced or not checked.
Compounds:
- CoA-20-ene-cholest-4-en-3-one C5 side chain (MNXM1092704; biggM:cholenec3coa)
- H2O (WATER; mnx:WATER), H2O, charge 0, SMILES [H]O[H]
- CoA-20-hydroxy-cholest-4-en-3-one C5 side chain (MNXM1093098; biggM:hcholc3coa)

The same reaction in each source database:
- BiGG ECHA193: CoA-20-hydroxy-cholest-4-en-3-one C5 side chain = H2O H2O + CoA-20-ene-cholest-4-en-3-one C5 side chain
